Heparin sodium (JP18/USP/INN)
KEGG drug D02112
Also called: Parnaparin sodium (INN); Liquemin sodium (TN)

Efficacy:
* Anticoagulant, Antithrombin III activator

Diseases:
* Disseminated intravascular coagulation

Targets:
* SERPINC1 (AT3)

Pathways of the targets:
* Complement and coagulation cascades (hsa04610)

Class:
* Blood modifier agent
* DG01950  Antithrombotic agent
* DG01709  Heparin anticoagulant

Products:
* HEPARIN SODIUM IN SODIUM CHLORIDE (Baxter Healthcare Corporation), HEPARIN SODIUM IN SODIUM CHLORIDE (Baxter Healthcare Corporation), HEPARIN SODIUM (Cardinal Health), HEPARIN SODIUM (Cardinal Health), HEPARIN SODIUM (Cardinal Health), HEPARIN SODIUM (Cardinal Health), HEPARIN SODIUM (Civica), HEPARIN SODIUM (Fresenius Kabi USA), HEPARIN SODIUM (Fresenius Kabi USA), HEPARIN SODIUM (Fresenius Kabi USA), HEPARIN SODIUM (Fresenius Kabi USA), HEPARIN SODIUM (Fresenius Kabi USA), HEPARIN SODIUM (Fresenius Kabi USA), HEPARIN SODIUM (General Injectables & Vaccines), HEPARIN SODIUM (HF Acquisition Co LLC), HEPARIN SODIUM (HF Acquisition Co LLC), HEPARIN SODIUM (Hikma Pharmaceuticals USA), HEPARIN SODIUM (Hospira), HEPARIN SODIUM (Hospira), HEPARIN SODIUM AND DEXTROSE (Hospira), HEPARIN SODIUM (Pfizer Laboratories Div Pfizer), HEPARIN SODIUM IN SODIUM CHLORIDE (B. Braun Medical), HEPARIN SODIUM IN SODIUM CHLORIDE (HF Acquisition Co LLC); HEPARIN SODIUM (B. Braun Medical), HEPARIN SODIUM (BE Pharmaceuticals), HEPARIN SODIUM (BE Pharmaceuticals), HEPARIN SODIUM (Cardinal Health), HEPARIN SODIUM (Cardinal Health), HEPARIN SODIUM (Cardinal Health), HEPARIN SODIUM (Cardinal Health), HEPARIN SODIUM (Fresenius Kabi Norge AS), HEPARIN SODIUM (Fresenius Kabi USA), HEPARIN SODIUM (Fresenius Kabi USA), HEPARIN SODIUM (General Injectables & Vaccines), HEPARIN SODIUM (General Injectables & Vaccines), HEPARIN SODIUM (Gland Pharma Limited), HEPARIN SODIUM (HF Acquisition Co LLC), HEPARIN SODIUM (HF Acquisition Co LLC), HEPARIN SODIUM (HF Acquisition Co LLC), HEPARIN SODIUM (Hepalink USA), HEPARIN SODIUM (Hospira), HEPARIN SODIUM (Hospira), HEPARIN SODIUM (McKesson Packaging Services Business Unit of McKesson Corporation), HEPARIN SODIUM (McKesson Packaging Services Business Unit of McKesson Corporation), HEPARIN SODIUM (McKesson Packaging Services Business Unit of McKesson Corporation), HEPARIN SODIUM (Meitheal Pharmaceuticals), HEPARIN SODIUM (Meitheal Pharmaceuticals), HEPARIN SODIUM (Meitheal Pharmaceuticals), HEPARIN SODIUM (Meitheal Pharmaceuticals), HEPARIN SODIUM (Meitheal Pharmaceuticals), HEPARIN SODIUM (Meitheal Pharmaceuticals), HEPARIN SODIUM (Mylan Institutional LLC), HEPARIN SODIUM (Mylan Institutional LLC), HEPARIN SODIUM (Mylan Institutional LLC), HEPARIN SODIUM (Sagent Pharmaceuticals), HEPARIN SODIUM (Sagent Pharmaceuticals), HEPARIN SODIUM (Sagent Pharmaceuticals), HEPARIN SODIUM (General Injectables and Vaccines)

Classification:
* Anatomical Therapeutic Chemical (ATC) classification > B BLOOD AND BLOOD FORMING ORGANS > B01 ANTITHROMBOTIC AGENTS > B01A ANTITHROMBOTIC AGENTS > B01AB Heparin group > B01AB01 Heparin
* Anatomical Therapeutic Chemical (ATC) classification > C CARDIOVASCULAR SYSTEM > C05 VASOPROTECTIVES > C05B ANTIVARICOSE THERAPY > C05BA Heparins or heparinoids for topical use > C05BA03 Heparin
* Anatomical Therapeutic Chemical (ATC) classification > S SENSORY ORGANS > S01 OPHTHALMOLOGICALS > S01X OTHER OPHTHALMOLOGICALS > S01XA Other ophthalmologicals > S01XA14 Heparin
* USP drug classification > Blood Products and Modifiers > Anticoagulants > Heparin/ Heparinoids > Heparin Sodium
* Therapeutic category of drugs in Japan > 3  Agents affecting metabolism > 33  Blood and body fluid agents > 333  Anticoagulants > 3334  Heparins
* Classification of Japanese OTC drugs > Agents for integumentary system > 55 Chilblain and chap remedies
* Risk category of Japanese OTC drugs > Second-class OTC drugs > Inorganic and organic chemicals > Heparin sodium
* Drug groups > Blood modifier agent > DG01950  Antithrombotic agent > DG01709  Heparin anticoagulant > DG00150  Heparin
* Target-based classification of drugs > Peptidases and inhibitors > Peptidase inhibitors > Serpin family > SERPINC1 (AT3)
* Drugs listed in the Japanese Pharmacopoeia > Chemicals

Comment:
* Therapeutic category: 3334
* ATC code: B01AB01 C05BA03 S01XA14
* Chemical structure group: DG00150
* Product (DG00150): D02112<JP/US> D04427<JP> D03674<JP/US> D04977<JP> D03353<JP/US>
* Product (mixture): D12737<US>

Cross-references:
* CAS: 9041-08-1
* PubChem: 7849173
* NIKKAJI: J209.198D
